# alpha-Hydroxy fatty acid
KEGG compound C05102
Also called: 2-Hydroxy fatty acid

Properties
* Formula: C2H3O3R(CH2)n

Reactions
* [Reduced NADPH---hemoprotein reductase] + Fatty acid + Oxygen <=> alpha-Hydroxy fatty acid + [Oxidized NADPH---hemoprotein reductase] + H2O (R04121, EC 1.14.14.1)
* Fatty acid + Hydrogen peroxide <=> alpha-Hydroxy fatty acid + H2O (R09740, EC 1.11.2.4)

Pathways
* Fatty acid degradation (map00071)

Comment
* Generic compound in reaction hierarchy

Cross-references
* PubChem: 7530
